Organism: Homo sapiens
Cofactors: Thiamine pyrophosphate
EC: 1.2.4.4

## Function
The branched-chain alpha-keto dehydrogenase complex catalyzes the overall conversion of alpha-keto acids to acyl-CoA and CO(2). It contains multiple copies of three enzymatic components: branched-chain alpha-keto acid decarboxylase (E1), lipoamide acyltransferase (E2) and lipoamide dehydrogenase (E3).

## Reactions catalysed
Ketoleucine => 3-Methyl-1-hydroxybutyl-ThPP
3-Methyl-1-hydroxybutyl-ThPP + Lipoamide => S-(3-Methylbutanoyl)-dihydrolipoamide-E
α-Ketoisovaleric acid => 2-Methyl-1-hydroxypropyl-ThPP 
2-Methyl-1-hydroxypropyl-ThPP  => S-(2-Methylpropionyl)-dihydrolipoamide-E
Thiamine pyrophosphate => 3-Methyl-1-hydroxybutyl-ThPP + 2-Methyl-1-hydroxypropyl-ThPP 
3-Methyl-1-hydroxybutyl-ThPP + 2-Methyl-1-hydroxypropyl-ThPP  => Thiamine pyrophosphate
3-Methyl-2-oxovaleric acid + Thiamine pyrophosphate => 2-Methyl-1-hydroxypropyl-ThPP  + Carbon dioxide
Lipoamide + 2-Methyl-1-hydroxypropyl-ThPP  => S-(2-Methylbutanoyl)-dihydrolipoamide + Thiamine pyrophosphate
Thiamine pyrophosphate => 2-Methyl-1-hydroxypropyl-ThPP 
Lipoamide => S-(2-Methylpropionyl)-dihydrolipoamide-E

Enzyme or complex: 2-oxoisovalerate dehydrogenase subunit alpha, mitochondrial (BCKDHA, UniProt P12694)